Pathway figure: Breakthrough Brought about by Targeting KRASG12C: Nonconformity Is Punished
Paper: A Breakthrough Brought about by Targeting KRASG12C: Nonconformity Is Punished. Wenjuan Ning, et al. Cancers (Basel). 2022 Jan;14(2):390. PMC8774282, F2
Candidate Homo sapiens genes, from OCR of the figure and alias matching: MTOR, KRAS, OTP, FGFR3, ALK, RET

Caption: Mechanisms of resistance to KRASG12C inhibition. (a) Under physiological setting, KRAS cycles between active and inactive status. (b) Mechanisms of resistance to KRASG12C inhibitors: (1–3) SHP2, SOS1, and KRAS-GTP activate KRAS and its downstream cascades, which provides positive feedback to RTKs and the PI3K/AKT/mTOR pathway; (4) EMT increases the level of KRAS-GTP and renders KRAS-mutant cells less sensitive to KRAS inhibitors; (5) MAPK promotes PD-L1 expression and leads to the immune evasion of KRAS-mutant cancer cells. The red lines indicate the targets for therapeutic intervention to overcome KRASG12C inhibitor resistance.
